Automatic matches of the figure's words to Homo sapiens gene names (unchecked): EGF, EGFR, IRS1, MTOR, DEPTOR, PDK1, RALA, MAP4K3, TSC2, RHEB

Caption: Regulation of mTORC signaling networks. Growth factors/mitogens (insulin, EGF) and nutrients (e.g. amino acids, energy) promote mTORC1 signaling via phosphorylation cascades that converge on TSC and the mTORCs themselves. Insulin signals via its receptor (Insulin-R) to activate the PI3K/Akt/TSC/Rheb pathway; EGF signals via its receptor (EGF-R) to activate the Ras/MEK/MAPK/RSK pathway; amino acid sufficiency signals via hVps34 and the RAG and RalA GTPases; and energy sufficiency suppresses AMPK. Insulin/PI3K signaling likely promotes mTORC2 signaling via an unknown pathway. An mTORC1/S6K1-mediated negative feedback loop signals via two pathways to suppress PI3K/mTORC2/Akt signaling. Arrows versus blocked lines indicate activation or inhibition of protein function, respectively, by an upstream regulator. Phosphorylation events (denoted by circled yellow P) known to modulate protein function are shown. The kinases responsible for phosphorylation events are also indicated, with (+) or (−) denoting activation or inhibition of protein function, respectively.
Paper: Mammalian Target of Rapamycin (mTOR): Conducting the Cellular Signaling Symphony. Kathryn G. Foster, et al. J Biol Chem. 2010 May 7;285(19):14071-14077. PMC2863215, FIGURE 2
Pathway figure: Regulation of mTORC signaling networks
